MNXR196285: 8-oxo-dGTP diphosphohydrolase

Reaction: diphosphate + 8-Oxo-dGMP + 2 H(+) = 8-Oxo-dGTP + H2O
Mass and charge balanced.
Compounds:
- diphosphate (MNXM11; chebi:33019), HO7P2, charge -3, SMILES [H]OP(=O)([O-])OP(=O)([O-])[O-]
- 8-Oxo-dGMP (MNXM1371291; seedM:cpd21207), C10H11N5O8P, charge -3, SMILES NC1=NC(=O)C2=C(N1)N([C@H]1C[C@H](O)[C@@H](COP(=O)([O-])[O-])O1)C(=O)[N-]2
- H(+) (MNXM1; mnx:PROTON), H, charge 1, SMILES [H+]
- 8-Oxo-dGTP (MNXM1363617; seedM:cpd21206), C10H12N5O14P3, charge -4, SMILES NC1=NC(=O)C2=C(N1)N([C@H]1C[C@H](O)[C@@H](COP(=O)([O-])OP(=O)([O-])OP(=O)([O-])O)O1)C(=O)[N-]2
- H2O (WATER; mnx:WATER), H2O, charge 0, SMILES [H]O[H]
EC numbers: 3.6.1.55 (8-oxo-dGTP diphosphatase)

The same reaction in each source database:
- ModelSEED rxn16673 (8-oxo-dGTP diphosphohydrolase; R09832): H2O + 8-Oxo-dGTP = PPi + 2 H+ + 8-Oxo-dGMP
- ModelSEED rxn21779 (MutT; 7,8-dihydro-8-oxo-dGTP pyrophosphohydrolase; 7,8-dihydro-8-oxoguanine triphosphatase; 8-oxo-dGTP diphosphatase; 8-oxo-dGTP diphosphohydrolase; 8-oxo-dGTPase; RXN-11396.c): H2O + 8-oxo-7,8-dihydro-2'-dGTP = PPi + H+ + 8-Oxo-dGMP
